# Actinic keratosis
KEGG disease H02429
Category: Skin disease

Actinic keratosis (AK) is a common cutaneous lesion associated with chronic exposure to ultraviolet (UV) radiation. AK presents scaly, erythematous papule or plaque and is considered the earliest clinically recognizable manifestation of squamous cell carcinoma.

## Drugs
Imiquimod
Ingenol mebutate
Tirbanibulin
Aminolevulinic acid hydrochloride

## Classification
Human diseases in ICD-11 classification > 14 Diseases of the skin > Disorders of the skin of uncertain or unpredictable malignant potential > EK90  Actinic keratosis and other discrete epidermal dysplasias

## Cross-references
ICD-11: EK90.0
MeSH: D055623
OMIM: 148390

## References
Siegel JA et al. Current perspective on actinic keratosis: a review. Br J Dermatol 177:350-358 (2017) doi:10.1111/bjd.14852
Goldenberg G and Perl M. Actinic keratosis: update on field therapy. J Clin Aesthet Dermatol 7:28-31 (2014)
Atherton DJ et al. Familial keratoses of actinic distribution associated with internal malignancy and cellular hypersensitivity to UVA. Br J Dermatol 120:671-81 (1989) PMID:2757930
